KCNQ4 (potassium voltage-gated channel, KQT-like subfamily, member 4)
Signalling relations curated in SPIKE. Organism: Homo sapiens.

- Upstream: SGK1 activates (+) KCNQ4 [Seebohm 2005, PMID 16301825]
- Upstream: KCNE1 activates (+) KCNQ4 [Seebohm 2005, PMID 16301825]
- Upstream: PRKACG activates (+) KCNQ4 by phosphorylation [Chambard 2005, PMID 15660259]
- Downstream: KCNQ4 activates (+) SLC26A5 [Chambard 2005, PMID 15660259]
- Interacts with: SLC26A5 [PMID 15660259]